glycyrrhetaldehyde (cpd35880) in ModelSEED biochemistry

formula C30H46O3, charge 0, mass 454.692; SMILES CC1(C)C2CC[C@]3(C)C(C(=O)C=C4[C@@H]5C[C@@](C)(C=O)CC[C@]5(C)CC[C@]43C)[C@@]2(C)CC[C@@H]1O; InChIKey OTKNPGBTQXVJNH-DFRAZXLMSA-N

Synonyms: glycyrrhetinic aldehyde

MetaCyc CPD-14485

Formed in:
- O2 + Reduced flavin + 30-hydroxy-11-oxo-beta-amyrin <=> 2 H2O + H+ + Flavin + glycyrrhetaldehyde (rxn44026)
Consumed in:
- O2 + Reduced flavin + glycyrrhetaldehyde <=> H2O + 2 H+ + Flavin + 3-beta-hydroxyglycyrrhetinate (rxn44671)